Organism: Homo sapiens
Source: TRRUST v2
Content: regulatory links found by sentence-based text mining and checked by hand

Activated targets (1):
- FGF19 (fibroblast growth factor 19): PMID 17000708

Targets, direction not stated (1):
- FOXO1 (forkhead box O1): PMID 17993506, 21837767

Transcription factor: FOXC1 (forkhead box C1)
